SLC43A1: innate immunity interactions
Curated in InnateDB. Organism: Homo sapiens.

ZACN interacts with SLC43A1 (physical association). anti bait coimmunoprecipitation, epithelial cell, embryonic kidney cell line, PMID 26186194